VanR regulon
Xanthomonas axonopodis pv. citri str. 306, RegPrecise 3

Biological process: Vanillate utilization
Effector: Vanillate
Regulator family: GntR/Others
Regulator locus tag: XAC0877
Regulog: VanR - Xanthomonadales
Regulator type: Transcription factor
Regulation mode: repressor
Size: 3 genes in 2 operons
Method: comparative genomics reconstruction; positions are relative to the first gene's start codon

Regulated operons:
- pcaH-ligA. Sites: ATTGGCTCCATT at -246 (score 4.7); TTTGGATCCCAA at -141 (score 4.3); TTGGGATCCATT at -88 (score 4.4). Genes: pcaH (XAC0878): Protocatechuate 3,4-dioxygenase beta chain (EC 1.13.11.3); ligA (XAC0879): Protocatechuate 4,5-dioxygenase alpha chain (EC 1.13.11.8).
- vanR. Sites: AATGGATCCCAA at -159 (score 4.5); TTGGGATCCAAA at -106 (score 4.3); AATGGAGCCAAT at -1 (score 4.7). Genes: vanR (XAC0877): Transcriptional regulator for ferulate or vanillate catabolism.
